Phospholipid metabolism in Pseudomonas fluorescens (strain ATCC BAA-477 / NRRL B-23932 / Pf-5)

Class: Lipid metabolism

Member: Phosphate acyltransferase, gene plsX (PFL_1794), UniProt Q4KFR9, EC 2.3.1.274
  a fatty acyl-[ACP] + phosphate = an acyl phosphate + holo-[ACP] [RHEA:42292]
  Location: Cytoplasm
  Evidence for the pathway: by sequence model
Member: Glycerol-3-phosphate acyltransferase, gene plsY (PFL_5659), UniProt Q4K4W5, EC 2.3.1.275
  an acyl phosphate + sn-glycerol 3-phosphate = a 1-acyl-sn-glycero-3-phosphate + phosphate [RHEA:34075]
  Location: Cell inner membrane; Multi-pass membrane protein
  Evidence for the pathway: by sequence model
